Pathway figure: Complement pathway
Paper: Complement role in kidney disease: a comprehensive review and therapeutic innovations. Beatriz Cortez Ferreira, et al. BMC Nephrol. 2026;27(NA). PMC13078055, F1
Text mining of the figure suggests these Homo sapiens genes: C1R, C1S, CAD, C2, C3, CFH, CFI, MASP1, MASP2, CR1, C4B, CFB, CFD, CP, CFHR1, C7, C6, CD59

Caption: Complement pathway. C: complement component; CD59: protectin; CFB: complement factor B; CFD: complement factor D; CFH: complement factor H; CFHR1: complement factor-H related protein 1; CFI: complement factor I; CR1: complement receptor 1; C4BP: C4 binding protein; DAF: decay accelerator factor; MAC: membrane attack complex; MASP: mannan-binding lectin serine protease; MBL: mannose-binding lectin; MCP: membrane cofactor protein
